Organisms with evidence: Salmonella enterica subsp. enterica serovar Typhi
Source: MetaCyc

Reactions in order:
1. CDP-4-dehydro-3,6-dideoxy-α-D-glucose + NADPH + H+ => CDP-α-D-paratose + NADP+ (EC 1.1.1.342)
   enzyme: CDP-paratose synthase [Salmonella enterica], encoded by rfbS (STY2299)

Genes (1): rfbS

The pathway described above is: CDP-paratose biosynthesis

Identifier: PWY-5832
Pathway class: CDP-sugar Biosynthesis
Expected taxonomic range: Enterobacterales
